Pathway: UMP biosynthesis via de novo pathway
Organism: Staphylococcus aureus (strain COL)

Class: Pyrimidine metabolism

Sub-pathway: (S)-dihydroorotate from bicarbonate
Step 1 of 3: Carbamoyl phosphate synthase small chain, gene carA (SACOL1214), UniProt Q5HGN0, EC 6.3.5.5
  hydrogencarbonate + L-glutamine + 2 ATP + H2O = carbamoyl phosphate + L-glutamate + 2 ADP + phosphate + 2 H(+) [RHEA:18633]
  L-glutamine + H2O = L-glutamate + NH4(+) [RHEA:15889]
  Evidence for the pathway: by sequence model
Step 1 of 3: Carbamoyl phosphate synthase large chain, gene carB (SACOL1215), UniProt Q5HGM9, EC 6.3.4.16, 6.3.5.5
  hydrogencarbonate + L-glutamine + 2 ATP + H2O = carbamoyl phosphate + L-glutamate + 2 ADP + phosphate + 2 H(+) [RHEA:18633]
  hydrogencarbonate + NH4(+) + 2 ATP = carbamoyl phosphate + 2 ADP + phosphate + 2 H(+) [RHEA:18029]
  Cofactors: Mg(2+), Mn(2+)
  Function: Large subunit of the glutamine-dependent carbamoyl phosphate synthetase (CPSase). CPSase catalyzes the formation of carbamoyl phosphate from the ammonia moiety of glutamine, carbonate, and phosphate donated by ATP, constituting the first step of 2 biosynthetic pathways, one leading to arginine and/or urea and the other to pyrimidine nucleotides. The large subunit (synthetase) binds the substrates ammonia (free or transferred from glutamine from the small subunit), hydrogencarbonate and ATP and carries out an ATP-coupled ligase reaction, activating hydrogencarbonate by forming carboxy phosphate which reacts with ammonia to form carbamoyl phosphate.
  Evidence for the pathway: by sequence model
Step 2 of 3: Aspartate carbamoyltransferase catalytic subunit, gene pyrB (SACOL1212), UniProt Q5HGN2, EC 2.1.3.2
  carbamoyl phosphate + L-aspartate = N-carbamoyl-L-aspartate + phosphate + H(+) [RHEA:20013]
  Evidence for the pathway: by sequence model
Step 3 of 3: Dihydroorotase, gene pyrC (SACOL1213), UniProt Q5HGN1, EC 3.5.2.3
  (S)-dihydroorotate + H2O = N-carbamoyl-L-aspartate + H(+) [RHEA:24296]
  Cofactors: Zn(2+)
  Function: Catalyzes the reversible cyclization of carbamoyl aspartate to dihydroorotate.
  Evidence for the pathway: by sequence model

Sub-pathway: UMP from orotate
Step 1 of 2: Orotate phosphoribosyltransferase, gene pyrE (SACOL1217), UniProt Q5HGM7, EC 2.4.2.10
  orotidine 5'-phosphate + diphosphate = orotate + 5-phospho-alpha-D-ribose 1-diphosphate [RHEA:10380]
  Cofactors: Mg(2+)
  Evidence for the pathway: by sequence model
Step 2 of 2: Orotidine 5'-phosphate decarboxylase, gene pyrF (SACOL1216), UniProt Q5HGM8, EC 4.1.1.23
  orotidine 5'-phosphate + H(+) = UMP + CO2 [RHEA:11596]
  Function: Catalyzes the decarboxylation of orotidine 5'-monophosphate (OMP) to uridine 5'-monophosphate (UMP).
  Evidence for the pathway: by sequence model
